# phosphoenolpyruvate:2,4-diacetamido-2,4,6-trideoxy-alpha-D-mannopyranose 1-(2-carboxy-2-oxoethyl)transferase
KEGG reaction R10304

[Equation]
2,4-Diacetamido-2,4,6-trideoxy-D-mannopyranose + Phosphoenolpyruvate + H2O <=> N,N'-Diacetyllegionaminate + Orthophosphate

[Compounds]
H2O (C00001, H2O)
Orthophosphate (C00009, H3PO4)
Phosphoenolpyruvate (C00074, C3H5O6P)
N,N'-Diacetyllegionaminate (C20418, C13H22N2O8)
2,4-Diacetamido-2,4,6-trideoxy-D-mannopyranose (C20424, C10H18N2O5)

[Substrate-product pairs]
N,N'-Diacetyllegionaminate / 2,4-Diacetamido-2,4,6-trideoxy-D-mannopyranose (RC00159)

[Pathways]
Biosynthesis of various nucleotide sugars (map00541)
Metabolic pathways (map01100)
Biosynthesis of nucleotide sugars (map01250)

[Modules]
CMP-Leg5Ac7Ac biosynthesis, UDP-BacNAc4NAc => CMP-Leg5Ac7Ac (M01011)

[Enzymes]
N,N'-diacetyllegionaminate synthase (EC 2.5.1.101)

[Orthologs]
N,N'-diacetyllegionaminate synthase (legI, neuB2, K18430)

[Cross-references]
RHEA: 34510
